CT 50547
Homo sapiens, Comparative Toxicogenomics Database, MeSH C435072

Interactions in context:
- CT 50547 analog binds to and results in decreased activity of P2RY12 protein (PMID 11459636)
- CT 50547 binds to and results in decreased activity of P2RY12 protein (PMID 11459636)
